MNXR195208: 1-deoxy-D-xylulose-5-phosphate synthase

Reaction: DXP synthase + pyruvate = Enzyme-ligand complex
Not balanced or not checked.
Compounds:
- DXP synthase (MNXM1137491; sabiorkM:32230)
- pyruvate (MNXM23; chebi:15361), C3H3O3, charge -1, SMILES CC(=O)C(=O)[O-]
- Enzyme-ligand complex (MNXM162296; sabiorkM:29030)
EC numbers: 2.2.1.7 (1-deoxy-D-xylulose-5-phosphate synthase)

The same reaction in each source database:
- SABIO-RK 15827: Pyruvate + DXP synthase = Enzyme-ligand complex
